Organism: Marinomonas sp. MWYL1
Source: RegPrecise 3
Regulator type: Transcription factor
Size: 1 genes in 1 operons
Method: comparative genomics reconstruction; positions are relative to the first gene's start codon

Regulated operons:
Operon COG697
  Site: AATTGTATTGC-(8)-CCATAACAGTT-(6)-AATTGTGTCGG at -111 (score 13.3)
  COG697 (Mmwyl1_0259): Permease of the drug/metabolite transporter (DMT) superfamily, COG697(RhaT)

Regulon: Mmwyl1_0258 regulon
Regulator family: GntR/MocR
Regulator locus tag: Mmwyl1_0258
Regulog: Mmwyl1_0258 - Oceanospirillales/Alteromonadales
